SynGO synapse annotation of Strn
GO-CAM causal activity model. Organism: Rattus norvegicus.
Rationale: Figure 4-7: immunogold EM of rat striatum tissue showed Striatin (STRN) was localized to dendrites, dendritic spines and (to a lesser extend) PSD. Authors comment on non-postsynaptic localization: "In agreement with previous observations by Castets et al.,[PMID:8769426] axonal processes and terminals, as well as myelinated fibres bundles, were devoid of striatin immunolabelling. So were glial cells, pericytes and endothelial capillary cells.". Experimental description: M&M: "All experiments were carried out on adult female Wistar rats (220-240 g; Iffa-Credo) kept under standard laboratory conditions" antibody: "rabbit anti-striatin antibody (1-3 μg/ml of affinity-purified antibodies directed against peptide II, corresponding to amino acids 191-205), previously characterized by Castets et al.,[3]" PMID:8769426

Annotated activities:
1. activity of Strn [PMID 9607707]
   occurs in: postsynaptic density (part of glutamatergic synapse (part of striatum)) [PMID 9607707]

Gene products: Strn